Organism: Homo sapiens
Source: miRTarBase
Content: experimentally tested microRNA to target interactions; genes are those of the organism named

Weak evidence from HITS-CLIP, PMID 23824327 (3):
SSR1, TERF1, WDR75

Weak evidence from PAR-CLIP, PMID 21572407 (1):
- ZNF829 (zinc finger protein 829)

Weak evidence from PAR-CLIP, PMID 23446348 (1):
- CSTF1 (cleavage stimulation factor subunit 1)

Weak evidence from PAR-CLIP, PMID 23592263 (1):
- HMGCS1 (3-hydroxy-3-methylglutaryl-CoA synthase 1)

Weak evidence from PAR-CLIP, PMID 24398324 (1):
- PCMTD2 (protein-L-isoaspartate (D-aspartate) O-methyltransferase domain containing 2)

Weak evidence from PAR-CLIP, PMID 26701625 (1):
PRRC2B

microRNA: hsa-miR-6506-3p
